# Serine/threonine-protein phosphatase PP2A variant 4
Organism: Saccharomyces cerevisiae S288C
Complex Portal accession: CPX-1858
Also called: Serine/threonine-protein phosphatase 2A; Protein phosphatase 2A; Serine/threonine-protein phosphatase PP2A; Protein phosphatase PP2A
Assembly: Heterotrimer

A serine/threonine phosphatase, the activity of the catalytic subunit of which is highly regulated by members of a family of regulatory subunits, which determine the substrate specificity, (sub)cellular localization and catalytic activity of the PP2A holoenzymes. The catalytic subunits are subject to two types of post-translational modification, phosphorylation and methylation, which are also thought to be important regulatory devices.

Gene Ontology: protein phosphatase type 2A complex (GO:0000159); protein serine/threonine phosphatase activity (GO:0004722)

Components:
manganese(2+) (CHEBI:29035), 2 copies
PPH22 (Serine/threonine-protein phosphatase PP2A-2 catalytic subunit, UniProt P23595), 1 copy
TPD3 (Protein phosphatase PP2A regulatory subunit A, UniProt P31383), 1 copy
RTS1 (Serine/threonine-protein phosphatase 2A 56 kDa regulatory subunit delta isoform, UniProt P38903), 1 copy

EC: 3.1.3.16
Rhea reactions: RHEA:47004, RHEA:20629
Evidence: physical interaction evidence used in manual assertion (ECO:0000353); intact:EBI-807564